KCS13, 3-ketoacyl-CoA synthase 13 (Arabidopsis thaliana)
========================================================

Lipid-related gene in the LIPID MAPS Proteome Database (LMP009695). Gene ID 819284. UniProt Q9ZUZ0.

Synonyms: 3-ketoacyl-CoA synthase 13; HIC; HIGH CARBON DIOXIDE; KCS13; T3A4.10
Alternate names: 3-ketoacyl-CoA synthase 13
EC Number: 2.3.1.199
Summary: Encodes KCS13, a member of the 3-ketoacyl-CoA synthase family involved in the biosynthesis of VLCFA (very long chain fatty acids).
Catalytic Activity: A very-long-chain acyl-CoA + malonyl-CoA = CoA + a very-long-chain 3-oxoacyl-CoA + CO(2).
Function: Contributes to cuticular wax and suberin biosynthesis (By similarity). Regulates negatively the stomatal development in elevated CO(2) conditions. {ECO:0000250, ECO:0000269 PubMed:11130071}.
Induction: Repressed by herbicides such as flufenacet and benfuresate. {ECO:0000269 PubMed:12916765}.
Pathway: Lipid metabolism; fatty acid biosynthesis.
Similarity: Belongs to the chalcone/stilbene synthases family. {ECO:0000305}.
Similarity: Contains 1 FAE (fatty acid elongase) domain. {ECO:0000305}.
Subcellular Location: Membrane {ECO:0000305}; Single-pass membrane protein {ECO:0000305}.
KEGG pathways: Biosynthesis of secondary metabolites; Fatty acid elongation
BioCyc pathways: very long chain fatty acid biosynthesis I
GO function: transferase activity, transferring acyl groups other than amino-acyl groups (IEA)
GO process: fatty acid biosynthetic process (IEA)
GO component: integral component of membrane (IEA)
Domains: 3-Oxoacyl-[acyl-carrier-protein (ACP)] synthase III C-terminal; FAE1/Type III polyketide synthase-like protein; Thiolase-like; Thiolase-like, subgroup; Very-long-chain 3-ketoacyl-CoA synthase